NFU1 (NFU1 iron-sulfur cluster scaffold homolog (S. cerevisiae))
Signalling relations curated in SPIKE. Organism: Homo sapiens.

Interacts with: NOA1 (Y2H) [PMID 16169070, 17145710]